Organism: Mycobacterium tuberculosis (strain CDC 1551 / Oshkosh)

Member: Phosphatidylglycerol--prolipoprotein diacylglyceryl transferase, gene lgt (MT1649), UniProt P9WK92, EC 2.5.1.145
  L-cysteinyl-[prolipoprotein] + a 1,2-diacyl-sn-glycero-3-phospho-(1'-sn-glycerol) = an S-1,2-diacyl-sn-glyceryl-L-cysteinyl-[prolipoprotein] + sn-glycerol 1-phosphate + H(+) [RHEA:56712]
  Location: Cell membrane; Multi-pass membrane protein
  Function: Catalyzes the transfer of the diacylglyceryl group from phosphatidylglycerol to the sulfhydryl group of the N-terminal cysteine of a prolipoprotein, the first step in the formation of mature lipoproteins.
  Evidence for the pathway: by sequence model

Pathway: lipoprotein biosynthesis (diacylglyceryl transfer) (protein modification) in Mycobacterium tuberculosis (strain CDC 1551 / Oshkosh).
